Benzoquinones
Cavia, Comparative Toxicogenomics Database, MeSH D016227

Interactions in context:
- CRYZ protein results in increased reduction of Benzoquinones (PMID 1370456)
